# WNT4
Organism: Homo sapiens
Protein name: Protein Wnt-4

Receptors in cell-cell communication lists:
- FZD6 (Frizzled-6): listed by Baccin 2019 (via LIANA), CellCall (via LIANA), CellPhoneDB (via LIANA), CellTalkDB, ConnectomeDB2025, EMBRACE (via LIANA), Guide to Pharmacology (via LIANA), HPMR (via LIANA), LRdb, NicheNet v1, NicheNet v2, OmniPath ligrecextra, Pavlicev 2017, Qiao 2014, Ramilowski 2015, connectomeDB2020, iTALK; secreted ligand; literature supported; stimulation; PMID 15265686, 24032637, 21541287, 24873871, 31216173, 10557084
- FZD2 (Frizzled-2): listed by Baccin 2019 (via LIANA), CellCall (via LIANA), CellTalkDB, ConnectomeDB2025, EMBRACE (via LIANA), HPMR (via LIANA), LRdb, NicheNet v1, NicheNet v2, OmniPath ligrecextra, Ramilowski 2015, connectomeDB2020, iTALK; secreted ligand; inferred from the human pair; literature supported; stimulation; PMID 12325120, 25605717, 31216173
- FZD1 (Frizzled-1): listed by CellCall (via LIANA), CellPhoneDB (via LIANA), CellTalkDB, ConnectomeDB2025, Kirouac 2010 (via LIANA), NicheNet v2, OmniPath ligrecextra; inferred from the human pair; stimulation; PMID 32103204, 31216173
- FZD6+LRP6: listed by CellCall (via LIANA), CellChatDB (via LIANA), CellChatDB v2, Cellinker (via LIANA), ICELLNET v2, LIANA consensus, OmniPath ligrecextra; WNT signalling; secreted signaling; KEGG: hsa04310; Wnt pathway; PMID 23209147, 24032637, 35303793, 15265686, 21541287
- FZD1+LRP6: listed by CellCall (via LIANA), CellChatDB (via LIANA), CellChatDB v2, Cellinker (via LIANA), LIANA consensus, OmniPath ligrecextra; WNT signalling; secreted signaling; KEGG: hsa04310; PMID 23209147
- FZD10+LRP6: listed by CellCall (via LIANA), CellChatDB (via LIANA), CellChatDB v2, Cellinker (via LIANA), LIANA consensus, OmniPath ligrecextra; WNT signalling; secreted signaling; KEGG: hsa04310; PMID 23209147
- FZD2+LRP6: listed by CellCall (via LIANA), CellChatDB (via LIANA), CellChatDB v2, Cellinker (via LIANA), LIANA consensus, OmniPath ligrecextra; WNT signalling; secreted signaling; KEGG: hsa04310; PMID 23209147, 12325120
- FZD3+LRP6: listed by CellCall (via LIANA), CellChatDB (via LIANA), CellChatDB v2, Cellinker (via LIANA), LIANA consensus, OmniPath ligrecextra; WNT signalling; secreted signaling; KEGG: hsa04310; PMID 23209147
- FZD4+LRP6: listed by CellCall (via LIANA), CellChatDB (via LIANA), CellChatDB v2, Cellinker (via LIANA), LIANA consensus, OmniPath ligrecextra; WNT signalling; secreted signaling; KEGG: hsa04310; PMID 23209147
- FZD5+LRP6: listed by CellCall (via LIANA), CellChatDB (via LIANA), CellChatDB v2, Cellinker (via LIANA), LIANA consensus, OmniPath ligrecextra; WNT signalling; secreted signaling; KEGG: hsa04310; PMID 23209147
- FZD6+LRP5: listed by CellCall (via LIANA), CellChatDB (via LIANA), CellChatDB v2, ICELLNET v2, LIANA consensus, OmniPath ligrecextra; WNT signalling; secreted signaling; KEGG: hsa04310; Wnt pathway; PMID 23209147, 24032637, 35303793
- FZD7+LRP6: listed by CellCall (via LIANA), CellChatDB (via LIANA), CellChatDB v2, Cellinker (via LIANA), LIANA consensus, OmniPath ligrecextra; WNT signalling; secreted signaling; KEGG: hsa04310; PMID 23209147
- FZD8+LRP6: listed by CellCall (via LIANA), CellChatDB (via LIANA), CellChatDB v2, Cellinker (via LIANA), LIANA consensus, OmniPath ligrecextra; WNT signalling; secreted signaling; KEGG: hsa04310; PMID 23209147
- FZD9+LRP6: listed by CellCall (via LIANA), CellChatDB (via LIANA), CellChatDB v2, Cellinker (via LIANA), LIANA consensus, OmniPath ligrecextra; WNT signalling; secreted signaling; KEGG: hsa04310; PMID 23209147
- FZD1+LRP5: listed by CellCall (via LIANA), CellChatDB (via LIANA), CellChatDB v2, LIANA consensus, OmniPath ligrecextra; WNT signalling; secreted signaling; KEGG: hsa04310; PMID 23209147
- FZD10+LRP5: listed by CellCall (via LIANA), CellChatDB (via LIANA), CellChatDB v2, LIANA consensus, OmniPath ligrecextra; WNT signalling; secreted signaling; KEGG: hsa04310; PMID 23209147
- FZD2+LRP5: listed by CellCall (via LIANA), CellChatDB (via LIANA), CellChatDB v2, LIANA consensus, OmniPath ligrecextra; WNT signalling; secreted signaling; KEGG: hsa04310; PMID 23209147
- FZD3+LRP5: listed by CellCall (via LIANA), CellChatDB (via LIANA), CellChatDB v2, LIANA consensus, OmniPath ligrecextra; WNT signalling; secreted signaling; KEGG: hsa04310; PMID 23209147
- FZD4+LRP5: listed by CellCall (via LIANA), CellChatDB (via LIANA), CellChatDB v2, LIANA consensus, OmniPath ligrecextra; WNT signalling; secreted signaling; KEGG: hsa04310; PMID 23209147
- FZD5+LRP5: listed by CellCall (via LIANA), CellChatDB (via LIANA), CellChatDB v2, LIANA consensus, OmniPath ligrecextra; WNT signalling; secreted signaling; KEGG: hsa04310; PMID 23209147
- FZD7+LRP5: listed by CellCall (via LIANA), CellChatDB (via LIANA), CellChatDB v2, LIANA consensus, OmniPath ligrecextra; WNT signalling; secreted signaling; KEGG: hsa04310; PMID 23209147
- FZD8 (Frizzled-8): listed by CellCall (via LIANA), CellPhoneDB (via LIANA), CellTalkDB, ConnectomeDB2025, NicheNet v2; inferred from the human pair; PMID 32103204, 25605717
- FZD8+LRP5: listed by CellCall (via LIANA), CellChatDB (via LIANA), CellChatDB v2, LIANA consensus, OmniPath ligrecextra; WNT signalling; secreted signaling; KEGG: hsa04310; PMID 23209147
- FZD9+LRP5: listed by CellCall (via LIANA), CellChatDB (via LIANA), CellChatDB v2, LIANA consensus, OmniPath ligrecextra; WNT signalling; secreted signaling; KEGG: hsa04310; PMID 23209147
- NOTCH1 (Neurogenic locus notch homolog protein 1): listed by CellPhoneDB (via LIANA), CellTalkDB, LIANA consensus, NicheNet v2; PMID 32103204
- SMO (Protein smoothened): listed by CellPhoneDB (via LIANA), CellTalkDB, LIANA consensus, NicheNet v2; PMID 32103204
- LRP5 (Low-density lipoprotein receptor-related protein 5): listed by ConnectomeDB2025, NicheNet v1, NicheNet v2; inferred from the human pair; predicted; PMID 31216173
- LRP6 (Low-density lipoprotein receptor-related protein 6): listed by ConnectomeDB2025, NicheNet v1, NicheNet v2; inferred from the human pair; predicted; PMID 31216173
- FZD3 (Frizzled-3): listed by NicheNet v1, NicheNet v2; predicted
- FZD4 (Frizzled-4): listed by ConnectomeDB2025, NicheNet v2; inferred from the human pair; PMID 25605717
- FZD5 (Frizzled-5): listed by ConnectomeDB2025, NicheNet v2; inferred from the human pair; PMID 25605717
- FZD7 (Frizzled-7): listed by ConnectomeDB2025, NicheNet v2; inferred from the human pair; PMID 25605717
- SFRP1 (Secreted frizzled-related protein 1): listed by CellPhoneDB v5, NicheNet v1; Signaling by WNT inhibition; ligand-ligand; inhibitory; predicted; PMID 12775774
- CER1 (Cerberus): listed by CellPhoneDB v5; Signaling by WNT inhibition; ligand-ligand; inhibitory; PMID 10067895
- FRZB (Secreted frizzled-related protein 3): listed by CellPhoneDB v5; Signaling by WNT inhibition; ligand-ligand; inhibitory; PMID 12775774
- FZD10 (Frizzled-10): listed by NicheNet v2
- FZD9 (Frizzled-9): listed by NicheNet v2
- LRP5+FZD1: listed by CellPhoneDB v5; Signaling by WNT; ligand-receptor; PMID 24532711
- LRP5+FZD10: listed by CellPhoneDB v5; Signaling by WNT; ligand-receptor; PMID 24532711
- LRP5+FZD2: listed by CellPhoneDB v5; Signaling by WNT; ligand-receptor; PMID 24532711
- LRP5+FZD3: listed by CellPhoneDB v5; Signaling by WNT; ligand-receptor; PMID 24532711
- LRP5+FZD4: listed by CellPhoneDB v5; Signaling by WNT; ligand-receptor; PMID 24532711
- LRP5+FZD5: listed by CellPhoneDB v5; Signaling by WNT; ligand-receptor; PMID 24532711
- LRP5+FZD6: listed by CellPhoneDB v5; Signaling by WNT; ligand-receptor; PMID 24532711
- LRP5+FZD7: listed by CellPhoneDB v5; Signaling by WNT; ligand-receptor; PMID 24532711
- LRP5+FZD8: listed by CellPhoneDB v5; Signaling by WNT; ligand-receptor; PMID 24532711
- LRP5+FZD9: listed by CellPhoneDB v5; Signaling by WNT; ligand-receptor; PMID 24532711
- LRP6+FZD1: listed by CellPhoneDB v5; Signaling by WNT; ligand-receptor; PMID 24532711
- LRP6+FZD10: listed by CellPhoneDB v5; Signaling by WNT; ligand-receptor; PMID 24532711
- LRP6+FZD2: listed by CellPhoneDB v5; Signaling by WNT; ligand-receptor; PMID 24532711
- LRP6+FZD3: listed by CellPhoneDB v5; Signaling by WNT; ligand-receptor; PMID 24532711
- LRP6+FZD4: listed by CellPhoneDB v5; Signaling by WNT; ligand-receptor; PMID 24532711
- LRP6+FZD5: listed by CellPhoneDB v5; Signaling by WNT; ligand-receptor; PMID 24532711
- LRP6+FZD6: listed by CellPhoneDB v5; Signaling by WNT; ligand-receptor; PMID 24532711
- LRP6+FZD7: listed by CellPhoneDB v5; Signaling by WNT; ligand-receptor; PMID 24532711
- LRP6+FZD8: listed by CellPhoneDB v5; Signaling by WNT; ligand-receptor; PMID 24532711
- LRP6+FZD9: listed by CellPhoneDB v5; Signaling by WNT; ligand-receptor; PMID 24532711
- P2RX4 (P2X purinoceptor 4): listed by NicheNet v1; predicted
- ROR2 (Tyrosine-protein kinase transmembrane receptor ROR2): listed by NicheNet v1; predicted
- SFRP2 (Secreted frizzled-related protein 2): listed by CellPhoneDB v5; Signaling by WNT inhibition; ligand-ligand; inhibitory; PMID 12775774
- SFRP4 (Secreted frizzled-related protein 4): listed by CellPhoneDB v5; Signaling by WNT inhibition; ligand-ligand; inhibitory; PMID 12775774
- SFRP5 (Secreted frizzled-related protein 5): listed by CellPhoneDB v5; Signaling by WNT inhibition; ligand-ligand; inhibitory; PMID 12775774
- WIF1 (Wnt inhibitory factor 1): listed by CellPhoneDB v5; Signaling by WNT inhibition; ligand-ligand; inhibitory; PMID 12775774